High-throughput cluster 267
Organism: Saccharomyces cerevisiae S288C
Source: YHTP2008, clusters from affinity purification and mass spectrometry

Subunits:
1. PUT1
2. YMR315W